3,4,5,3',4'-pentachlorobiphenyl
Platichthys flesus, Comparative Toxicogenomics Database, MeSH C023035

3,4,5,3',4'-pentachlorobiphenyl results in increased expression of protein:
- CYP1A (PMID 10720744)
